Organism: Brucella melitensis biotype 1 (strain ATCC 23456 / CCUG 17765 / NCTC 10094 / 16M)

Member: tRNA-cytidine(32) 2-sulfurtransferase, gene ttcA (BMEI1132), UniProt Q8YGM6, EC 2.8.1.-
  cytidine(32) in tRNA + S-sulfanyl-L-cysteinyl-[cysteine desulfurase] + AH2 + ATP => 2-thiocytidine(32) in tRNA + L-cysteinyl-[cysteine desulfurase] + A + AMP + diphosphate + H(+) [RHEA:57048]
  Cofactors: Mg(2+), [4Fe-4S] cluster
  Location: Cytoplasm
  Evidence for the pathway: by sequence model

Pathway: tRNA modification in Brucella melitensis biotype 1 (strain ATCC 23456 / CCUG 17765 / NCTC 10094 / 16M).
